Ortholog: GTP pyrophosphokinase
KEGG ortholog K00951
Symbol: relA
EC: 2.7.6.5

Reactions catalysed:
* ATP + GTP <=> AMP + Guanosine 3'-diphosphate 5'-triphosphate (R00429)

Pathways:
* Purine metabolism (map00230)
* Metabolic pathways (map01100)

Functional classification:
* Enzymes > 2. Transferases > 2.7  Transferring phosphorus-containing groups > 2.7.6  Diphosphotransferases > 2.7.6.5  GTP diphosphokinase

Genes in model organisms:
* Arabidopsis thaliana (thale cress): RSH3, RSH2, CRSH, RSH1
* Escherichia coli K-12 MG1655: relA
* Oryza sativa japonica (Japanese rice): Os-RelA1, CRSH1, CRSH2, 4343883, OsJ_27564, OsRSH3, CRSH3
* Pseudomonas aeruginosa PAO1: relA

Cross-references:
* COG: COG0317
* GO: 0008728

References:
* Korch SB et al. Characterization of the hipA7 allele of Escherichia coli and evidence that high persistence is governed by (p)ppGpp synthesis. Mol Microbiol 50:1199-213 (2003) doi:10.1046/j.1365-2958.2003.03779.x
